Pathway figure: PI3k/AKT signaling pathway in attenuating liver fibrosis: a comprehensive review
Paper: The role of PI3k/AKT signaling pathway in attenuating liver fibrosis: a comprehensive review. Emad Shamsan, et al. Front Med (Lausanne). 2024;11(NA). PMC10999701, F2
Text mining of the figure suggests these Homo sapiens genes: AKT1, AKT2, AKT3, SLC2A4, MTOR, RPTOR, VEGFA, VEGFB, VEGFC, VEGFD, PGF, BAD, RPS6KB1, EIF4EBP1, IFI27, PSMD9, ZNRD2, DCTN6, TMED7, H3P23, CDKN1A, TCEAL1, NSG1, H3P16

Caption: This diagram shows AKT/PI3K function, (1) Cell development regulation: AKT pathway regulates cell development by stimulating protein synthesis and inhibiting apoptosis through the phosphorylation of pro-apoptotic proteins like Bad and caspase-9, promotes cell development, (2) glucose homeostasis: AKT activation facilitates glucose homeostasis by enhancing glucose utilization and absorption, ensuring ample energy for cellular functions, and preventing glycogen breakdown, (3) cell proliferation and protein synthesis: AKT promotes cell proliferation and protein synthesis by activating mTORC1, which phosphorylates key effectors (S6K and 4E-BP1), promoting cell growth. AKT activation advances the cell cycle by blocking inhibitors (p21 and p27), permitting cell division, and (4) angiogenesis control: AKT/PI3K pathway controls angiogenesis by stimulating VEGF synthesis, promoting endothelial cell migration and proliferation for the formation of new blood vessels. Essential for tissue repair, growth, and efficient transport of nutrients and oxygen to tissues
